OptFlux repository model iSO783: Purine and Pyrimidine Biosynthesis
Organism: Shewanella oneidensis MR-1
28 reactions and 28 genes.

1. adenylosuccinate synthetase, EC 6.3.4.4
   L Aspartate + GTP + IMP → N6 1 2 Dicarboxyethyl AMP + GDP + 2 H + Phosphate  (cytosol)
   Genes: SO1258 or SO3937

2. adenylsuccinate lyase, EC 4.3.2.2
   N6 1 2 Dicarboxyethyl AMP ⇌ AMP + Fumarate  (cytosol)
   Genes: SO2635

3. adenylosuccinate lyase, EC 4.3.2.2
   S 2 5 Amino 1 5 phospho D ribosyl imidazole 4 carboxamidosuccinate ⇌ 5 Amino 1 5 Phospho D ribosyl imidazole 4 carboxamide + Fumarate  (cytosol)
   Genes: SO2635

4. phosphoribosylaminoimidazolecarboxamide formyltransferase, EC 2.1.2.3
   10 Formyltetrahydrofolate + 5 Amino 1 5 Phospho D ribosyl imidazole 4 carboxamide ⇌ 5 Formamido 1 5 phospho D ribosyl imidazole 4 carboxamide + 5 6 7 8 Tetrahydrofolate  (cytosol)
   Genes: SO0442

5. IMP cyclohydrolase, EC 3.5.4.10
   H2O + IMP ⇌ 5 Formamido 1 5 phospho D ribosyl imidazole 4 carboxamide  (cytosol)
   Genes: SO0442

6. phosphoribosylglycinamide formyltransferase, EC 2.1.2.2
   10 Formyltetrahydrofolate + N1 5 Phospho D ribosyl glycinamide ⇌ N2 Formyl N1 5 phospho D ribosyl glycinamide + H + 5 6 7 8 Tetrahydrofolate  (cytosol)
   Genes: SO2761

7. phosphoribosylformylglycinamidine synthase, EC 6.3.5.3
   ATP + N2 Formyl N1 5 phospho D ribosyl glycinamide + L Glutamine + H2O → ADP + 2 Formamido N1 5 phospho D ribosyl acetamidine + L Glutamate + 2 H + Phosphate  (cytosol)
   Genes: SO3287

8. phosphoribosylaminoimidazole synthetase, EC 6.3.3.1
   ATP + 2 Formamido N1 5 phospho D ribosyl acetamidine → ADP + 5 amino 1 5 phospho D ribosyl imidazole + H + Phosphate  (cytosol)
   Genes: SO2760

9. phosphoribosylaminoimidazole carboxylase, EC 6.3.4.18
   5 amino 1 5 phospho D ribosyl imidazole + ATP + Bicarbonate → 5 phosphoribosyl 5 carboxyaminoimidazole + ADP + H + Phosphate  (cytosol)
   Genes: SO3555

10. phosphoribosylaminoimidazole carboxylase mutase rxn, EC 5.4.99.18
   5 amino 1 5 phospho D ribosyl imidazole 4 carboxylate ⇌ 5 phosphoribosyl 5 carboxyaminoimidazole  (cytosol)
   Genes: SO3554

11. aspartate carbamoyltransferase, EC 2.1.3.2
   L Aspartate + Carbamoyl phosphate → N Carbamoyl L aspartate + H + Phosphate  (cytosol)
   Genes: SO1301

12. dihydroorotase, EC 3.5.2.3
   S Dihydroorotate + H2O ⇌ N Carbamoyl L aspartate + H  (cytosol)
   Genes: SO3695

13. Cytosine deaminase, EC 3.5.4.1
   Cytosine + H + H2O → Ammonium + Uracil  (cytosol)
   Genes: SO1397

14. pseudouridylate synthase, EC 4.2.1.70
   alpha D Ribose 5 phosphate + Uracil → H2O + Pseudouridine 5 phosphate  (cytosol)
   Genes: SO2784 and SO2937 and SO3068 and SO3579

15. CTP synthase glutamine, EC 6.3.4.2
   ATP + L Glutamine + H2O + UTP → ADP + CTP + L Glutamate + 2 H + Phosphate  (cytosol)
   Genes: SO3441

16. dihydoorotic acid dehydrogenase quinone8, EC 1.3.3.1
   S Dihydroorotate + Ubiquinone 8 → Orotate + Ubiquinol 8  (cytosol)
   Genes: SO2592

17. orotate phosphoribosyltransferase, EC 2.4.2.10
   Orotidine 5 phosphate + Diphosphate ⇌ Orotate + 5 Phospho alpha D ribose 1 diphosphate  (cytosol)
   Genes: SO4255

18. glutamine phosphoribosyldiphosphate amidotransferase, EC 2.4.2.14
   L Glutamine + H2O + 5 Phospho alpha D ribose 1 diphosphate → L Glutamate + Diphosphate + 5 Phospho beta D ribosylamine  (cytosol)
   Genes: SO3064

19. phosphoribosylglycinamide synthetase, EC 6.3.4.13
   ATP + Glycine + 5 Phospho beta D ribosylamine → ADP + N1 5 Phospho D ribosyl glycinamide + H + Phosphate  (cytosol)
   Genes: SO0441

20. Phosphoribosylglycinamide formyltransferase 2, EC 2.1.2, 2.1.2.-
   ATP + Formate + N1 5 Phospho D ribosyl glycinamide → ADP + N2 Formyl N1 5 phospho D ribosyl glycinamide + H + Phosphate  (cytosol)
   Genes: SO3613

21. dihydroorotate dehydrogenase, EC 1.3.99.11
   S Dihydroorotate + Menaquinone 7 → Menaquinol 7 + Orotate  (cytosol)
   Genes: SO2592

22. dihydroorotate dehydrogenase, EC 1.3.99.11
   S Dihydroorotate + methylmenaquinone 7 → methymenaquinol 7 + Orotate  (cytosol)
   Genes: SO2592

23. guanosine pentaphosphatase
   Guanosine 3 diphosphate 5 triphosphate + H2O ⇌ Guanosine 3 5 bis diphosphate + H + Phosphate  (cytosol)
   Genes: SO0408

24. guanosine 3 5 bis diphosphate 3 diphosphatase, EC 3.1.7.2
   Guanosine 3 5 bis diphosphate + H2O → GDP + Diphosphate  (cytosol)
   Genes: SO0359

25. IMP dehydrogenase, EC 1.1.1.205
   H2O + IMP + NAD+ → H + Nicotinamide adenine dinucleotide reduced + Xanthosine 5 phosphate  (cytosol)
   Genes: SO3293

26. GMP synthase glutamine hydrolysing, EC 6.3.5.2
   ATP + L Glutamine + H2O + Xanthosine 5 phosphate → AMP + L Glutamate + GMP + 2 H + Diphosphate  (cytosol)
   Genes: SO3292

27. orotidine 5 phosphate decarboxylase, EC 4.1.1.23
   H + Orotidine 5 phosphate → CO2 + UMP  (cytosol)
   Genes: SO2398

28. phosphoribosylaminoimidazolesuccinocarboxamide synthase, EC 6.3.2.6
   5 amino 1 5 phospho D ribosyl imidazole 4 carboxylate + L Aspartate + ATP ⇌ S 2 5 Amino 1 5 phospho D ribosyl imidazole 4 carboxamidosuccinate + ADP + H + Phosphate  (cytosol)
   Genes: SO4066